[collagen]-L-lysyl-N-S-L-methionyl-[collagen] (cpd43103) in ModelSEED biochemistry

Formed in:
- H2O2 + L-lysyl-[collagen] + L-methionyl-[collagen] <=> 2 H2O + H+ + [collagen]-L-lysyl-N-S-L-methionyl-[collagen] (rxn56000)
- hypobromite + L-lysyl-[collagen] + L-methionyl-[collagen] <=> H2O + H+ + HBr + [collagen]-L-lysyl-N-S-L-methionyl-[collagen] (rxn56001)